Pathway: 1,4-dihydroxy-2-naphthoate biosynthesis
Organism: Staphylococcus aureus

Class: Quinol/quinone metabolism

Sub-pathway: 1,4-dihydroxy-2-naphthoate from chorismate
Step 5 of 7: 2-succinylbenzoate--CoA ligase, gene menE, UniProt Q53634, EC 6.2.1.26
  2-succinylbenzoate + ATP + CoA = 2-succinylbenzoyl-CoA + AMP + diphosphate [RHEA:17009]
  Function: Converts 2-succinylbenzoate (OSB) to 2-succinylbenzoyl-CoA (OSB-CoA).
  Evidence for the pathway: by sequence model
